Pathway figure: Intricate pathway of molecular mechanisms involved in the progression of virus-related liver injury to cirrhosis and hepatocellular carcinoma
Paper: Oxidative damage in the progression of chronic liver disease to hepatocellular carcinoma: An intricate pathway. Romilda Cardin, et al. World J Gastroenterol. 2014 Mar 28;20(12):3078-3086. PMC3964380, F1
Possible Homo sapiens genes, matched automatically to the figure's text: ADCY5, ADCY6, ADCY9, ADCY3, ADCY1, ADCY8, ADCY7, ADCY2, ADCY10, ADCY4

Caption: Intricate pathway of molecular mechanisms involved in the progression of virus-related liver injury to cirrhosis and hepatocellular carcinoma. HBV: Hepatitis B virus; HCV: Hepatitis C virus; NAFLD: Nonalcoholic fatty liver disease; HCC: Hepatocellular carcinoma.
